Glycogen biosynthesis in Picrophilus torridus (strain ATCC 700027 / DSM 9790 / JCM 10055 / NBRC 100828 / KAW 2/3)

Class: Glycan biosynthesis

Member: 1,4-alpha-glucan branching enzyme GlgB, gene glgB (PTO0067), UniProt Q6L2Z9, EC 2.4.1.18
  Transfers a segment of a (1->4)-alpha-D-glucan chain to a primary hydroxy group in a similar glucan chain.
  Evidence for the pathway: by sequence model
